Possible Homo sapiens genes, matched automatically to the figure's text: EEA1, LAMP1, TLR7, MYD88

Caption: Model for atypical MyD88-independent TLR7 signaling during Yersinia pestis infection. Wild-type Y. pestis prevents the acidification of the macrophage phagosome, and the bacteria remain viable in a pathogen-containing vacuole. For this compartment, we hypothesize that Y. pestis stimulates atypical TLR7 signaling (MyD88 independent), which activates the expression of IFN-β. In contrast, the phoP mutant is unable to prevent the acidification and maturation of the phagosome. Consequently, bacteria lyse and likely stimulate canonical TLR signaling through MyD88 and TRIF, which activates the transcription of IFN-β, TNF-α, and other proinflammatory cytokines. During pneumonic plague, the TLR7 type I IFN response protects the lungs but causes pathology in the liver.
Paper: Induction of Type I Interferon through a Noncanonical Toll-Like Receptor 7 Pathway during Yersinia pestis Infection. Miqdad O. Dhariwala, et al. Infect Immun. 2017 Nov;85(11):e00570-17. PMC5649010, F8
Pathway figure: Model for atypical MyD88-independent TLR7 signaling during Yersinia pestis infection
